One subsystem of Curated model of A. baumannii ATCC 19606 (BioModels MODEL2406250008), a genome-scale metabolic model of Acinetobacter baumannii ATCC 19606 = CIP 70.34 = JCM 6841: 2 reactions and 2 genes.

1. (R)-Lactate:NAD+ oxidoreductase, EC 1.1.1.28
   Pyruvate + NADH + H+ <=> (R)-Lactate + NAD+  (cytoplasm)
   Genes: PROKKA_01034

2. (R)-lactate hydro-lyase, EC 4.2.1.130
   H2O + Methylglyoxal => (R)-Lactate  (cytoplasm)
   Genes: PROKKA_01828

Genes: PROKKA_01034, PROKKA_01828

Subsystem: Pyruvate metabolism; rn01120 Microbial metabolism in diverse environments